# Thyroid hormone synthesis
KEGG reference pathway map04918
Class: Organismal Systems > Endocrine system

Thyroid hormones triiodothyronine (T3) and thyroxine (T4) are essential for normal development, growth and metabolic homeostasis in all vertebrates, and synthesized in the thyroid gland. The functional unit of the thyroid gland is the follicle, delimited by a monolayer of thyrocytes. Polarized thyrocytes surround the follicular lumen; with their basal and apical surfaces facing the bloodstream and the lumen, respectively. To synthesize thyroid hormones, thyrocytes take up iodide at their basal side and concentrate it into the lumen. They also secrete in this lumen the specialized protein thyroglobulin (TG) which serves as a store for the hormones. In the follicular lumen oxidation of iodine, iodination of tyrosines (MIT, 3-monoiodotyrosine; DIT, 3,5-diiodotyrosine) and coupling of iodotyrosines takes place on tyrosine residues in TG, resulting in T3 and T4 synthesis. Iodinated TG is resorbed through the apical membrane and degraded to form T3/T4 in lysosomes; the T3/T4 is then secreted through the basal membrane.

Interactions and regulation:
- Key: -> activation, -| inhibition, => induced expression, =| repressed expression, --- binding, -+- dissociation, ..> indirect effect, -/- lost interaction, ... state change.
- TSHB/CGA -> TSHR
- TSHR -> GNAS; GNAQ
- GNAQ -> PLCB
- PLCB -> Diacylglycerol; D-myo-Inositol 1,4,5-trisphosphate
- D-myo-Inositol 1,4,5-trisphosphate -> ITPR1/ITPR2/ITPR3
- Diacylglycerol -> PRKCA/PRKCB/PRKCG
- PRKCA/PRKCB/PRKCG -> TTF1; TTF2; PAX8; CREB1 group (CREB1, ATF2, ATF4, CREB3, CREB5, ATF6B)
- CREB1 group => TG
- PAX8 => TG
- TTF2 => TG
- TTF1 => TG
- GNAS -> ADCY1 group (ADCY1, ADCY2, ADCY3, ADCY4, ADCY5, ADCY6, ADCY7, ADCY8, ADCY9)
- ADCY1 group -> 3',5'-Cyclic AMP
- 3',5'-Cyclic AMP -> PKA
- PKA -> TTF1; TTF2; PAX8; CREB1 group
- ASGR1/ASGR2 --- TG
- DUOXA2 -> DUOX
- 3-Iodo-L-tyrosine --- TG
- 3,5-Diiodo-L-tyrosine --- TG
- Triiodothyronine --- TG
- Thyroxine --- TG
- LRP2 --- TG

Orthologs on the map:
- glutathione reductase (NADPH) (GSR, gor, K00383) [EC 1.8.1.7]: human GSR; budding yeast GLR1; E. coli gor
- thyroid peroxidase (TPO, K00431) [EC 1.11.1.8]: human TPO
- glutathione peroxidase (gpx, btuE, K00432) [EC 1.11.1.9]: human GPX6, GPX1, GPX2, GPX3, GPX5, GPX7, GPX8; E. coli btuE
- sodium/potassium-transporting ATPase subunit gamma (FXYD domain-containing ion transport regulator 2) (FXYD2, ATP1G1, K01538): human FXYD2
- sodium/potassium-transporting ATPase subunit alpha (ATP1A, K01539) [EC 7.2.2.13]: human ATP1A1, ATP1A2, ATP1A3, ATP1A4
- sodium/potassium-transporting ATPase subunit beta (ATP1B, CD298, K01540): human ATP1B4, ATP1B1, ATP1B2, ATP1B3
- classical protein kinase C alpha type (PRKCA, K02677) [EC 2.7.11.13]: human PRKCA, PRKCB, PRKCG; budding yeast PKC1
- thyrotropin receptor (TSHR, K04249): human TSHR
- protein kinase A (PKA, K04345) [EC 2.7.11.11]: human PRKACA, PRKACB, PRKACG, PRKX; budding yeast TPK1, TPK3, TPK2
- cyclic AMP-dependent transcription factor ATF-4 (ATF4, CREB2, K04374): human ATF4
- cyclic AMP-dependent transcription factor ATF-2 (ATF2, CREBP1, K04450): human ATF2
- guanine nucleotide-binding protein G(s) subunit alpha (GNAS, K04632): human GNAS
- guanine nucleotide-binding protein G(q) subunit alpha (GNAQ, K04634): human GNAQ
- inositol 1,4,5-triphosphate receptor type 1 (ITPR1, K04958): human ITPR1
- inositol 1,4,5-triphosphate receptor type 2 (ITPR2, K04959): human ITPR2
- inositol 1,4,5-triphosphate receptor type 3 (ITPR3, K04960): human ITPR3
- thyrotropin subunit beta (TSHB, K05251): human TSHB
- phosphatidylinositol phospholipase C, beta (PLCB, K05858) [EC 3.1.4.11]: human PLCB1, PLCB2, PLCB3, PLCB4
- cyclic AMP-responsive element-binding protein 1 (CREB1, K05870): human CREB1
- low density lipoprotein-related protein 2 (LRP2, K06233): human LRP2
- adenylate cyclase 1 (ADCY1, K08041) [EC 4.6.1.1]: human ADCY1
- adenylate cyclase 2 (ADCY2, K08042) [EC 4.6.1.1]: human ADCY2
- adenylate cyclase 3 (ADCY3, K08043) [EC 4.6.1.1]: human ADCY3
- adenylate cyclase 4 (ADCY4, K08044) [EC 4.6.1.1]: human ADCY4
- adenylate cyclase 5 (ADCY5, K08045) [EC 4.6.1.1]: human ADCY5
- adenylate cyclase 6 (ADCY6, K08046) [EC 4.6.1.1]: human ADCY6
- adenylate cyclase 7 (ADCY7, K08047) [EC 4.6.1.1]: human ADCY7
- adenylate cyclase 8 (ADCY8, K08048) [EC 4.6.1.1]: human ADCY8
- adenylate cyclase 9 (ADCY9, K08049) [EC 4.6.1.1]: human ADCY9
- calnexin (CANX, K08054): human CANX; budding yeast CNE1
- glycoprotein hormones alpha chain (CGA, K08522): human CGA
- cyclic AMP-responsive element-binding protein 5 (CREB5, CREBPA, K09047): human CREB5
- cyclic AMP-responsive element-binding protein 3 (CREB3, K09048): human CREB3, CREB3L4, CREB3L2, CREB3L3, CREB3L1
- cyclic AMP-dependent transcription factor ATF-6 beta (ATF6B, CREBL1, K09049): human ATF6B
- paired box protein 8 (PAX8, K09293): human PAX8
- homeobox protein Nkx-2.1 (NKX2-1, TITF1, K09342): human NKX2-1
- forkhead box protein E (FOXE, K09398): human FOXE3, FOXE1
- heat shock protein 90kDa beta (HSP90B, TRA1, K09487): human HSP90B1
- endoplasmic reticulum chaperone BiP (HSPA5, BIP, K09490) [EC 5.6.1.10]: human HSPA5; budding yeast KAR2
- protein disulfide-isomerase A4 (PDIA4, ERP72, K09582) [EC 5.3.4.1]: human PDIA4
- asialoglycoprotein receptor 1 (ASGR1, K10063): human ASGR1
- asialoglycoprotein receptor 2 (ASGR2, K10064): human ASGR2
- thyroglobulin (TG, K10809): human TG
- dual oxidase (DUOX, THOX, K13411) [EC 1.6.3.1, 1.11.1.-]: human DUOX2, DUOX1
- solute carrier family 5 (sodium/iodide cotransporter), member 5 (SLC5A5, NIS, K14385): human SLC5A5
- solute carrier family 26 (sodium-independent chloride/iodide transporter), member 4 (SLC26A4, PDS, K14702): human SLC26A4
- serum albumin (ALB, K16141): human ALB
- iodotyrosine deiodinase (IYD, DEHAL1, K17231) [EC 1.21.1.1]: human IYD
- dual oxidase maturation factor 2 (DUOXA2, K17232): human DUOXA2
- classical protein kinase C beta type (PRKCB, K19662) [EC 2.7.11.13]: human PRKCB
- classical protein kinase C gamma type (PRKCG, K19663) [EC 2.7.11.13]: human PRKCG
- transthyretin (TTR, K20731): human TTR
- thyroxine-binding globulin (SERPINA7, TBG, K20734): human SERPINA7

Compounds:
- H2O (C00001)
- NADPH (C00005)
- NADP+ (C00006)
- Oxygen (C00007)
- Hydrogen peroxide (C00027)
- Glutathione (C00051)
- Calcium cation (C00076)
- D-Glucose 6-phosphate (C00092)
- D-Ribose 5-phosphate (C00117)
- Glutathione disulfide (C00127)
- Diacylglycerol (C00165)
- D-Xylulose 5-phosphate (C00231)
- Potassium cation (C00238)
- 3',5'-Cyclic AMP (C00575)
- Iodide (C00708)
- 3,5-Diiodo-L-tyrosine (C01060)
- D-myo-Inositol 1,4,5-trisphosphate (C01245)
- Sodium cation (C01330)
- Thyroxine (C01829)
- Triiodothyronine (C02465)
- 3-Iodo-L-tyrosine (C02515)

Network elements (human):
- TSH-TG signaling pathway (N00782)
- Transport of iodide (N00786)
- Deiodination of MIT and DIT (N00791)
- TSH-DUOX2-TG signaling pathway (N00793)
- DUOX2-generated H2O2 production (N00795)
- Iodide organification/coupling reactions (N00803)

Related pathways:
- Tyrosine metabolism (map00350)
- Glutathione metabolism (map00480)
- Calcium signaling pathway (map04020)
- Lysosome biogenesis (map04142)
- Peroxisome (map04146)
- Tight junction (map04530)

Cross-references:
- GO: 0006590

References:
- Ahad F and Ganie SA. Iodine, Iodine metabolism and Iodine deficiency disorders revisited. Indian J Endocrinol Metab 14:13-7 (2010)
- Gillam MP and Kopp P. Genetic defects in thyroid hormone synthesis. Curr Opin Pediatr 13:364-72 (2001) doi:10.1097/00008480-200108000-00014
- Rokita SE et al. Efficient use and recycling of the micronutrient iodide in mammals. Biochimie 92:1227-35 (2010) doi:10.1016/j.biochi.2010.02.013
- Massart C et al. Cell biology of H2O2 generation in the thyroid: investigation of the control of dual oxidases (DUOX) activity in intact ex vivo thyroid tissue and cell lines. Mol Cell Endocrinol 343:32-44 (2011) doi:10.1016/j.mce.2011.05.047
- Bizhanova A and Kopp P. Minireview: The sodium-iodide symporter NIS and pendrin in iodide homeostasis of the thyroid. Endocrinology 150:1084-90 (2009) doi:10.1210/en.2008-1437
- Fong P. Thyroid iodide efflux: a team effort? J Physiol 589:5929-39 (2011) doi:10.1113/jphysiol.2011.218594
- Song Y et al. Roles of hydrogen peroxide in thyroid physiology and disease. J Clin Endocrinol Metab 92:3764-73 (2007) doi:10.1210/jc.2007-0660
- Kohn LD et al. Effects of thyroglobulin and pendrin on iodide flux through the thyrocyte. Trends Endocrinol Metab 12:10-6 (2001) doi:10.1016/S1043-2760(00)00337-4
- Marino M and McCluskey RT. Role of thyroglobulin endocytic pathways in the control of thyroid hormone release. Am J Physiol Cell Physiol 279:C1295-306 (2000) doi:10.1152/ajpcell.2000.279.5.C1295
- Rivolta CM and Targovnik HM. Molecular advances in thyroglobulin disorders. Clin Chim Acta 374:8-24 (2006) doi:10.1016/j.cca.2006.05.043
- De La Vieja A et al. Molecular analysis of the sodium/iodide symporter: impact on thyroid and extrathyroid pathophysiology. Physiol Rev 80:1083-105 (2000) doi:10.1152/physrev.2000.80.3.1083
- Ohye H and Sugawara M. Dual oxidase, hydrogen peroxide and thyroid diseases. Exp Biol Med (Maywood) 235:424-33 (2010) doi:10.1258/ebm.2009.009241
- Targovnik HM et al. Genetics and phenomics of hypothyroidism and goiter due to thyroglobulin mutations. Mol Cell Endocrinol 322:44-55 (2010) doi:10.1016/j.mce.2010.01.009
- Grasberger H. Defects of thyroidal hydrogen peroxide generation in congenital hypothyroidism. Mol Cell Endocrinol 322:99-106 (2010) doi:10.1016/j.mce.2010.01.029
- Arvan P et al. Intracellular protein transport to the thyrocyte plasma membrane: potential implications for thyroid physiology. Thyroid 7:89-105 (1997) PMID:9086577
- Vono-Toniolo J and Kopp P. Thyroglobulin gene mutations and other genetic defects associated with congenital hypothyroidism. Arq Bras Endocrinol Metabol 48:70-82 (2004) doi:10.1590/S0004-27302004000100009
- Vitale G et al. Oxidative stress and the ageing endocrine system. Nat Rev Endocrinol 9:228-40 (2013) doi:10.1038/nrendo.2013.29
- Calebiro D et al. Imaging of persistent cAMP signaling by internalized G protein-coupled receptors. J Mol Endocrinol 45:1-8 (2010) doi:10.1677/JME-10-0014
- Newman CM et al. Amiodarone and the thyroid: a practical guide to the management of thyroid dysfunction induced by amiodarone therapy. Heart 79:121-7 (1998) PMID:9538302
- PubMed ids linked to this entry: 10893432, 11029276, 11137035, 11717564, 15611820, 16870170, 17666482, 19196800, 20093166, 20122987, 20167242, 20378719, 20407074, 21448409, 21683758, 21986207, 23438835, 9086577, 9538302
